PaaR regulon
Acidothermus cellulolyticus 11B, RegPrecise 3

Biological process: Phenylacetic acid degradation
Effector: Phenylacetyl-CoA
Regulator family: TetR
Regulator locus tag: Acel_1436
Regulog: PaaR - Actinobacteria
Regulator type: Transcription factor
Regulation mode: repressor
Size: 6 genes in 2 operons
Method: comparative genomics reconstruction; positions are relative to the first gene's start codon

Regulated operons:
- paaA-paaB-paaC-paaD-paaE. Site: GTCAACCGAACATTCGGTCGGT at -41 (score 5.3). Genes: paaA (Acel_1443): Phenylacetate-CoA oxygenase, PaaA subunit; paaB (Acel_1442): Phenylacetate-CoA oxygenase, PaaB subunit; paaC (Acel_1441): Phenylacetate-CoA oxygenase, PaaC subunit; paaD (Acel_1440): Phenylacetate-CoA oxygenase, PaaD subunit; paaE (Acel_1439): Probable phenylacetic acid degradation NADH oxidoreductase paaE (EC 1.-.-.-).
- paaZ. Site: GCCGACCGAACGTTCGGTCTAG at -177 (score 4.9). Genes: paaZ (Acel_1435): Aldehyde dehydrogenase (EC 1.2.1.3), PaaZ.
